Pathway figure: Biosynthetic pathway for the synthesis of omega‐3 long‐chain polyunsaturated fatty acids
Paper: Making fish oils in plants: from alpha to omega. Johnathan A. Napier, et al. New Phytol. 2026 May 26;251(3). PMC13326528, F1
Text mining of the figure suggests these Homo sapiens genes: DES, PC, GLA

Caption: Schematic representation of the biosynthetic pathway for the synthesis of omega‐3 long‐chain polyunsaturated fatty acids. The sequential transgene‐encoded activities required to convert endogenous fatty acids to the longer chain polyunsaturated forms of eicosapentaenoic acid (EPA) and docosahexaenoic acid (DHA) are shown in red. The metabolic bottleneck (‘substrate dichotomy’) arising from the different substrate preferences of desaturases and elongases is also represented. Transgene‐encoded activities are predominantly sourced not only from marine microalgae but also from oomycetes and bryophytes
